Organism: Lactobacillus acidophilus

Sub-pathway: D-galactose 6-phosphate and beta-D-glucose from lactose 6-phosphate
Step 1 of 1: 6-phospho-beta-galactosidase, gene lacG, UniProt P50977, EC 3.2.1.85
  a 6-phospho-beta-D-galactoside + H2O = D-galactose 6-phosphate + an alcohol [RHEA:24568]
  Evidence for the pathway: by sequence model

Pathway: lactose degradation (carbohydrate metabolism) in Lactobacillus acidophilus.
